Organism: Pediococcus pentosaceus (strain ATCC 25745 / CCUG 21536 / LMG 10740 / 183-1w)

Sub-pathway: N-acetyl-alpha-D-glucosamine 1-phosphate from alpha-D-glucosamine 6-phosphate (route II)
Step 2 of 2: Bifunctional protein GlmU, gene glmU (PEPE_0293), UniProt Q03HD2, EC 2.7.7.23, 2.3.1.157
  alpha-D-glucosamine 1-phosphate + acetyl-CoA = N-acetyl-alpha-D-glucosamine 1-phosphate + CoA + H(+) [RHEA:13725]
  N-acetyl-alpha-D-glucosamine 1-phosphate + UTP + H(+) = UDP-N-acetyl-alpha-D-glucosamine + diphosphate [RHEA:13509]
  Cofactors: Mg(2+)
  Location: Cytoplasm
  Evidence for the pathway: by sequence model

Sub-pathway: UDP-N-acetyl-alpha-D-glucosamine from N-acetyl-alpha-D-glucosamine 1-phosphate
Step 1 of 1: Bifunctional protein GlmU, gene glmU (PEPE_0293), UniProt Q03HD2, EC 2.7.7.23, 2.3.1.157
  alpha-D-glucosamine 1-phosphate + acetyl-CoA = N-acetyl-alpha-D-glucosamine 1-phosphate + CoA + H(+) [RHEA:13725]
  N-acetyl-alpha-D-glucosamine 1-phosphate + UTP + H(+) = UDP-N-acetyl-alpha-D-glucosamine + diphosphate [RHEA:13509]
  Cofactors: Mg(2+)
  Location: Cytoplasm
  Function: Catalyzes the last two sequential reactions in the de novo biosynthetic pathway for UDP-N-acetylglucosamine (UDP-GlcNAc). The C-terminal domain catalyzes the transfer of acetyl group from acetyl coenzyme A to glucosamine-1-phosphate (GlcN-1-P) to produce N-acetylglucosamine-1-phosphate (GlcNAc-1-P), which is converted into UDP-GlcNAc by the transfer of uridine 5-monophosphate (from uridine 5-triphosphate), a reaction catalyzed by the N-terminal domain.
  Evidence for the pathway: by sequence model

Pathway: UDP-N-acetyl-alpha-D-glucosamine biosynthesis (nucleotide-sugar biosynthesis) in Pediococcus pentosaceus (strain ATCC 25745 / CCUG 21536 / LMG 10740 / 183-1w).
